# hsa-miR-330-5p

Organism: Mus musculus
Source: miRTarBase
Content: experimentally tested microRNA to target interactions; genes are those of the organism named

Weak evidence from HITS-CLIP聽, PMID 24038734 (1):
- Tmem127 (transmembrane protein 127)
